C1z-C1z:O1a+*-*+O2x:C1a+C1x+C1y-C1a+C1x+C1y; O1a-O2x:*-C1z:C1y-C1y
KEGG reaction class RC02519 (atom-type changes at the reaction centre, the different atoms and the matched atoms)

[Substrate-product pairs]
(4S)-Limonene-1,2-epoxide / (1R,2R,4S)-Limonene-1,2-diol

[Reactions]
(4S)-Limonene-1,2-epoxide + H2O <=> (1R,2R,4S)-Limonene-1,2-diol (R09387)

[Pathways]
Limonene degradation (rn00903)
Microbial metabolism in diverse environments (rn01120)

[Orthologs]
limonene-1,2-epoxide hydrolase [EC:3.3.2.8] (K10533)
